ly6 plaur
Organism: Homo sapiens
Source: OmniPath, functional category of intercellular communication
Parent category: receptor

Members (2):
1. GPIHBP1, PLAUR